Metabolic pathway for the production of 1,2-propanediol (1,2-PDO)
Toward glycerol biorefinery: metabolic engineering for the production of biofuels and chemicals from glycerol. Zhen Chen, et al. Biotechnol Biofuels. 2016;9:205. PMC5048440, F2

The metabolic pathway for the production of 1,2-propanediol (1,2-PDO). Glycerol is converted to 1,2-PDO via two alternative pathways: one with acetol as an intermediate and the other with lactaldehyde as an intermediate. ackA acetate kinase; adhE acetaldehyde/alcohol dehydrogenase; dhaKLM dihydroxyacetone kinase; FHL fomate hydrogen lyase complex; frdABCD fumarate reductase; fucO 1,2-PDO reductase; gldA glycerol dehydrogenase; ldhA lactate dehydrogenase; mgsA methylglyoxal synthase; PDH pyruvate dehydrogenase; PFL pyruvate formate-lyase; pta phosphate acetyltransferase; yqhD alcohol dehydrogenase
